GLI4: pathway-derived functional interactions
Reactome functional interaction network. Organism: Homo sapiens.

- GLI4 is acted on by [expression control] SP2.